(Glc)2 (LRha)1
KEGG glycan G03592

Properties:
Mass: 488.4
Composition: (Glc)2 (LRha)1

Cross-references:
CCSD
GlyTouCan: G54764XH
JCGGDB: JCGG-STR002017
